an acyl-CoA + H2O = an acyl-4'-phosphopantetheine + adenosine 3',5'-bisphosphate + 2 H(+)
Rhea reaction RHEA:50044

Left side:
- an acyl-CoA [acyl-CoA(4−)]: CHEBI:58342; formula C22H31N7O17P3SR, charge -4; SMILES [1*]C(=O)SCCNC(=O)CCNC(=O)[C@H](O)C(C)(C)COP(=O)([O-])OP(=O)([O-])OC[C@H]1O[C@@H](n2cnc3c(N)ncnc32)[C@H](O)[C@@H]1OP(=O)([O-])[O-]
- H2O [water]: CHEBI:15377; formula H2O, charge 0; SMILES O
Right side:
- an acyl-4'-phosphopantetheine [S-acyl-4'-phosphopantetheine(2−)]: CHEBI:132023; formula C12H20N2O8PSR, charge -2; SMILES *C(=O)SCCNC(=O)CCNC(=O)[C@H](O)C(C)(C)COP(=O)([O-])[O-]
- adenosine 3',5'-bisphosphate [adenosine 3',5'-bismonophosphate(4−)]: CHEBI:58343; formula C10H11N5O10P2, charge -4; SMILES Nc1ncnc2c1ncn2[C@@H]1O[C@H](COP(=O)([O-])[O-])[C@@H](OP(=O)([O-])[O-])[C@H]1O
- 2 x H(+) [hydron]: CHEBI:15378; formula H, charge 1; SMILES [H+]
Reaction SMILES (left to right): [1*]C(=O)SCCNC(=O)CCNC(=O)[C@H](O)C(C)(C)COP(=O)([O-])OP(=O)([O-])OC[C@H]1O[C@@H](N2C=NC3=C2N=CN=C3N)[C@H](O)[C@@H]1OP(=O)([O-])[O-].[H]O[H]>>*C(=O)SCCNC(=O)CCNC(=O)[C@H](O)C(C)(C)COP(=O)([O-])[O-].NC1=NC=NC2=C1N=CN2[C@@H]1O[C@H](COP(=O)([O-])[O-])[C@@H](OP(=O)([O-])[O-])[C@H]1O.[H+].[H+]
Status: approved, chemically balanced.
Gene Ontology function: GO:0010945 coenzyme A diphosphatase activity
Cross-references: Reactome R-HSA-6810474.3
General form of 21 reaction(s):
- butanoyl-CoA + H2O = S-butanoyl-4'-phosphopantetheine + adenosine 3',5'-bisphosphate + 2 H(+) (RHEA:49976)
- hexanoyl-CoA + H2O = hexanoyl-4'-phosphopantetheine + adenosine 3',5'-bisphosphate + 2 H(+) (RHEA:49980)
- octanoyl-CoA + H2O = S-octanoyl-4'-phosphopantetheine + adenosine 3',5'-bisphosphate + 2 H(+) (RHEA:50016)
- decanoyl-CoA + H2O = decanoyl-4'-phosphopantetheine + adenosine 3',5'-bisphosphate + 2 H(+) (RHEA:50020)
- dodecanoyl-CoA + H2O = S-dodecanoyl-4'-phosphopantetheine + adenosine 3',5'-bisphosphate + 2 H(+) (RHEA:50024)
- tetradecanoyl-CoA + H2O = tetradecanoyl-4'-phosphopantetheine + adenosine 3',5'-bisphosphate + 2 H(+) (RHEA:50028)
- hexadecanoyl-CoA + H2O = S-hexadecanoyl-4'-phosphopantetheine + adenosine 3',5'-bisphosphate + 2 H(+) (RHEA:50032)
- choloyl-CoA + H2O = S-choloyl-4'-phosphopantetheine + adenosine 3',5'-bisphosphate + 2 H(+) (RHEA:50036)
- 3alpha,7alpha,12alpha-trihydroxy-5beta-cholestan-26-oyl-CoA + H2O = 3alpha,7alpha,12alpha-trihydroxy-5beta-cholestan-26-oyl-4'-phosphopantetheine + adenosine 3',5'-bisphosphate + 2 H(+) (RHEA:50040)
- acetyl-CoA + H2O = S-acetyl-4'-phosphopantetheine + adenosine 3',5'-bisphosphate + 2 H(+) (RHEA:64992)
- (9Z)-octadecenoyl-CoA + H2O = S-(9Z-octadecenoyl)-4'-phosphopantetheine + adenosine 3',5'-bisphosphate + 2 H(+) (RHEA:65564)
- (5Z,8Z,11Z,14Z)-eicosatetraenoyl-CoA + H2O = S-(5Z,8Z,11Z,14Z-eicosatetraenoyl)-4'-phosphopantetheine + adenosine 3',5'-bisphosphate + 2 H(+) (RHEA:65568)
- propanoyl-CoA + H2O = propanoyl-4'-phosphopantetheine + adenosine 3',5'-bisphosphate + 2 H(+) (RHEA:67464)
- malonyl-CoA + H2O = malonyl-4'-phosphopantetheine + adenosine 3',5'-bisphosphate + 2 H(+) (RHEA:67468)
- succinyl-CoA + H2O = succinyl-4'-phosphopantetheine + adenosine 3',5'-bisphosphate + 2 H(+) (RHEA:67472)
- 4,8-dimethylnonanoyl-CoA + H2O = S-(4,8-dimethylnonanoyl)-4'-phosphopantetheine + adenosine 3',5'-bisphosphate + 2 H(+) (RHEA:67524)
- (6Z)-octenoyl-CoA + H2O = S-(6Z-octenoyl)-4'-phosphopantetheine + adenosine 3',5'-bisphosphate + 2 H(+) (RHEA:67528)
- (9Z,12Z,15Z)-octadecatrienoyl-CoA + H2O = S-(9Z,12Z,15Z-octadecatrienoyl)-4'-phosphopantetheine + adenosine 3',5'-bisphosphate + 2 H(+) (RHEA:67532)
- (9Z,12Z)-octadecadienoyl-CoA + H2O = S-(9Z,12Z-octadecadienoyl)-4'-phosphopantetheine + adenosine 3',5'-bisphosphate + 2 H(+) (RHEA:67536)
- (9Z)-hexadecenoyl-CoA + H2O = S-(9Z-hexadecenoyl)-4'-phosphopantetheine + adenosine 3',5'-bisphosphate + 2 H(+) (RHEA:67540)
- (9Z)-tetradecenoyl-CoA + H2O = S-(9Z-tetradecenoyl)-4'-phosphopantetheine + adenosine 3',5'-bisphosphate + 2 H(+) (RHEA:67544)

Enzymes curated in Swiss-Prot (21 proteins, 15 organisms):
- Homo sapiens (Human): NUDT19, Acyl-coenzyme A diphosphatase NUDT19 (A8MXV4; physiological direction left-to-right; by similarity); FITM2, Acyl-coenzyme A diphosphatase FITM2 (Q8N6M3; physiological direction left-to-right; experimental; PMID:32915949); NUDT8, Mitochondrial coenzyme A diphosphatase NUDT8 (Q8WV74; physiological direction left-to-right; by similarity)
- Mus musculus (Mouse): Nudt19, Acyl-coenzyme A diphosphatase NUDT19 (P11930; physiological direction left-to-right; experimental; PMID:16185196, PMID:29378847); Fitm2, Acyl-coenzyme A diphosphatase FITM2 (P59266; physiological direction left-to-right; by sequence model); Nudt8, Mitochondrial coenzyme A diphosphatase NUDT8 (Q9CR24; physiological direction left-to-right; experimental; PMID:31004344)
- Bos taurus (Bovine): FITM2, Acyl-coenzyme A diphosphatase FITM2 (A4IFN5; physiological direction left-to-right; by sequence model)
- Caenorhabditis elegans: fitm-2, Acyl-coenzyme A diphosphatase FITM2 (Q5CZ37; physiological direction left-to-right; by sequence model)
- Danio rerio (Zebrafish) (Brachydanio rerio): fitm2, Acyl-coenzyme A diphosphatase FITM2 (Q52KL1; physiological direction left-to-right; by sequence model)
- Drosophila melanogaster (Fruit fly): Fitm2, Acyl-coenzyme A diphosphatase FITM2 (Q9VRJ2; physiological direction left-to-right; by sequence model)
- Gallus gallus (Chicken): NUDT19, Acyl-coenzyme A diphosphatase NUDT19 (Q5ZL13; physiological direction left-to-right; by similarity)
- Mus caroli (Ryukyu mouse) (Ricefield mouse): Nudt19, Acyl-coenzyme A diphosphatase NUDT19 (Q7M0H3; physiological direction left-to-right; by similarity)
- Mus saxicola (Elliot's brown spiny mouse) (Rock-loving mouse): Nudt19, Acyl-coenzyme A diphosphatase NUDT19 (Q7M0H4; physiological direction left-to-right; by similarity)
- Rattus norvegicus (Rat): Nudt19, Acyl-coenzyme A diphosphatase NUDT19 (Q6AYD9; physiological direction left-to-right; by similarity)
- Saccharomyces cerevisiae (strain ATCC 204508 / S288c) (Baker's yeast): SCS3, Acyl-coenzyme A diphosphatase SCS3 (P53012; physiological direction left-to-right; by sequence model); YFT2, Acyl-coenzyme A diphosphatase YFT2 (Q06676; physiological direction left-to-right; by sequence model)
- Schizosaccharomyces pombe (strain 972 / ATCC 24843) (Fission yeast): fit1, Acyl-coenzyme A diphosphatase fit1 (Q9HGM4; physiological direction left-to-right; by sequence model)
- Sus scrofa (Pig): FITM2, Acyl-coenzyme A diphosphatase FITM2 (B2LYG4; physiological direction left-to-right; by sequence model)
- Xenopus laevis (African clawed frog): nudt19, Acyl-coenzyme A diphosphatase NUDT19 (Q5PQ50; physiological direction left-to-right; by similarity); fitm2, Acyl-coenzyme A diphosphatase FITM2 (Q6AX73; physiological direction left-to-right; by sequence model)
- Xenopus tropicalis (Western clawed frog) (Silurana tropicalis): fitm2, Acyl-coenzyme A diphosphatase FITM2 (A0JP80; physiological direction left-to-right; by sequence model)

Literature: PMID:18799520
